MNXR197439: 2-hydroxy-6-oxonona-2,4-dienedioate hydrolase

Reaction: (2Z)-2-hydroxypenta-2,4-dienoate (MNXM1364412) + H(+) (MNXM1) + fumarate (MNXM737340) = (2Z,4E,7E)-2-hydroxy-6-oxonona-2,4,7-trienedioate (MNXM1371004) + H2O (WATER)
Mass and charge balanced.
Compounds:
- (2Z)-2-hydroxypenta-2,4-dienoate (MNXM1364412; chebi:67152), C5H5O3, charge -1, SMILES C=C/C=C(\O)C(=O)[O-]
- H(+) (MNXM1; mnx:PROTON), H, charge 1, SMILES [H+]
- fumarate (MNXM737340; chebi:29806), C4H2O4, charge -2, SMILES O=C([O-])/C=C/C(=O)[O-]
- (2Z,4E,7E)-2-hydroxy-6-oxonona-2,4,7-trienedioate (MNXM1371004; chebi:66888), C9H6O6, charge -2, SMILES O=C([O-])/C=C/C(=O)/C=C/C=C(\O)C(=O)[O-]
- H2O (WATER; mnx:WATER), H2O, charge 0, SMILES [H]O[H]
EC numbers: 3.7.1.14 (2-hydroxy-6-oxonona-2,4-dienedioate hydrolase)

The same reaction in each source database:
- MetaCyc RXN-12070: (2Z,4E,7E)-2-hydroxy-6-oxonona-2,4,7-triene-1,9-dioate + H2O => (2Z)-2-hydroxypenta-2,4-dienoate + fumarate + H+
- Rhea 34191: (2Z,4E,7E)-2-hydroxy-6-oxonona-2,4,7-trienedioate + H2O = (2Z)-2-hydroxypenta-2,4-dienoate + fumarate + H(+)
